Possible Homo sapiens genes, matched automatically to the figure's text: GTF2H1, SQSTM1, KHDRBS1, NUP62, DCTN4, MAP1LC3A, AKT1, AKT2, AKT3, FOXO1, FOXO3, FOXO4, FOXO6, ATG13, MTOR, RPTOR, PIK3CA, PIK3CB, PIK3CD, PIK3CG, PIK3R3, PIK3R4, PIK3R5, PIK3R6, PIK3R1, PIK3R2

Caption: Inhibiting the PI3K/Akt/mTOR signalling pathway to promote osteoblast autophagy
Paper: Research on the role and mechanism of the PI3K/Akt/mTOR signalling pathway in osteoporosis. Chuanlong Liu, et al. Front Endocrinol (Lausanne). 2025;16(NA). PMC12104071, F3
Pathway figure: Research on the role and mechanism of the PI3K/Akt/mTOR signalling pathway in osteoporosis
